Pathway figure: Schematic depicting HSPA5 protects against DHA-induced ferroptosis in glioma cells
Paper: Dihydroartemisinin-induced unfolded protein response feedback attenuates ferroptosis via PERK/ATF4/HSPA5 pathway in glioma cells. Yibing Chen, et al. J Exp Clin Cancer Res. 2019;38:402. PMC6743121, F8
Automatic matches of the figure's words to Homo sapiens gene names (unchecked): ELF2, EIF2A, ATF4, GPX4, HSPA5
Automatic matches of the figure's words to Mus musculus gene names (unchecked): Elf2, Eif2a, Atf4, Gpx4, Hspa5
